# AGPAT5, 1-acylglycerol-3-phosphate O-acyltransferase 5 (lysophosphatidic acid acyltransferase, epsilon) (Macaca mulatta)

Lipid-related gene in the LIPID MAPS Proteome Database (LMP013749). Gene ID 716847. UniProt F6ZYV3.

Map Location: chromosome:8
GO function: transferase activity, transferring acyl groups (IEA)
GO component: mitochondrion (IEA)
Domains: Phospholipid/glycerol acyltransferase